herbimycin
Homo sapiens, Comparative Toxicogenomics Database, MeSH C020754

Herbimycin results in decreased expression of protein:
- AHR (PMID 20057149)

Herbimycin results in increased activity of protein:
- CACNA1H (PMID 18309285)

Interactions in context:
- herbimycin inhibits the reaction [VEGFA protein results in increased expression of ACE protein] (PMID 11158990)
- benzyloxycarbonylleucyl-leucyl-leucine aldehyde inhibits the reaction [herbimycin results in decreased expression of AHR protein] (PMID 20057149)
- herbimycin affects the reaction [Asbestos, Crocidolite results in increased secretion of CXCL8 protein] (PMID 8969274)
- herbimycin inhibits the reaction [Cannabidiol results in increased expression of CYP1A1 mRNA] (PMID 26187180)
- herbimycin inhibits the reaction [Omeprazole results in increased expression of CYP1A1 mRNA] (PMID 26187180)
- herbimycin inhibits the reaction [Tetrachlorodibenzodioxin results in increased expression of CYP1A1 mRNA] (PMID 20057149)
- herbimycin inhibits the reaction [Cadmium Chloride results in increased expression of HMOX1 mRNA] (PMID 9722676)
- herbimycin inhibits the reaction [Hemin results in increased expression of HMOX1 mRNA] (PMID 9722676)
- herbimycin inhibits the reaction [sodium arsenite results in increased expression of HMOX1 mRNA] (PMID 9722676)
- herbimycin inhibits the reaction [IFNG protein results in increased expression of ICAM1 mRNA] (PMID 12044887)
- herbimycin inhibits the reaction [IFNG protein results in increased expression of ICAM1 protein] (PMID 12044887)
- herbimycin inhibits the reaction [Lipopolysaccharides affects the localization of and results in increased phosphorylation of MAPK1 protein] (PMID 10653605)
- herbimycin inhibits the reaction [Chromium results in increased expression of MMP1 mRNA] (PMID 15878362)
- herbimycin inhibits the reaction [Cobalt results in increased expression of MMP1 mRNA] (PMID 15878362)
- herbimycin inhibits the reaction [Phosphorylcholine analog results in increased expression of MMP1 mRNA] (PMID 15878362)
- herbimycin inhibits the reaction [Phosphorylcholine analog results in increased expression of TIMP1 mRNA] (PMID 15878362)
- herbimycin inhibits the reaction [Chromium results in increased expression of TNF mRNA] (PMID 15878362)
- herbimycin inhibits the reaction [Cobalt results in increased expression of TNF mRNA] (PMID 15878362)
- herbimycin inhibits the reaction [Lipopolysaccharides results in increased expression of TNF mRNA] (PMID 10653605)
- herbimycin inhibits the reaction [Lipopolysaccharides results in increased expression of TNF protein] (PMID 10653605)

Effects on cell and tissue processes:
- herbimycin inhibits the reaction [N-acetyl-S-(3-oxo-3-carboxy-n-propyl)cysteine promotes the reaction [[N-Formylmethionine Leucyl-Phenylalanine results in increased superoxide anion generation] which results in increased abundance of Superoxides]], in Neutrophils (PMID 9437538)
